Pathway figure: Schematic diagram illustrating the unique pattern of phosphorylation of RLC in uterine myocytes
Paper: The uterine myocyte as a target for prevention of preterm birth. B.F. Mitchell, et al. Facts Views Vis Obgyn. 2013;5(1):72-81. PMC3987349, F6

Caption: Schematic diagram illustrating the unique pattern of phosphorylation of RLC in uterine myocytes. As in all smooth muscle, myosin regulatory light chain (RLC) is phosphorylated by myosin regulatory light chain kinase (MLCK) at S19. However, in uterine myocytes, pRLC is additionally phosphorylated at T18 to form ppRLC, a more potent activator of the myosin ATPase that supplies energy for the contraction. This diphosphorylation pathway might be a unique adaptive pathway for smooth muscle that contract in a phasic pattern. The green lines indicate stimulatory activity and the red lines inhibitory.
